PerR regulon
Streptococcus agalactiae 2603V/R, RegPrecise 3

Biological process: Iron homeostasis; Manganese homeostasis; Oxidative stress response
Effector: Iron ion, (Fe2+); Manganese ion, (Mn2+); Hydrogen peroxide
Regulator family: FUR
Regulator locus tag: SAG0391
Regulog: PerR - Streptococcaceae
Regulator type: Transcription factor
Regulation mode: repressor
Size: 12 genes in 4 operons
Method: comparative genomics reconstruction; positions are relative to the first gene's start codon

Regulated operons:
Operon pcl
  Sites: TTAGAATGATTATAA at -79 (score 5.9); TTGTAATCATTCTAA at -57 (score 5.4)
  pcl (SAG0798): Predicted membrane protein
Operon mntA-mntC-mntB
  Site: TTATATTAATTTTAA at -28 (score 5.1)
  mntA (SAG1533): Manganese ABC transporter, substrate binding protein
  mntC (SAG1532): Manganese ABC transporter, ATP-binding protein
  mntB (SAG1531): Manganese ABC transporter, permease protein
Operon fhuA-fhuD-fhuB-fhuG
  Sites: TTTGAATCATTCCAA at -122 (score 4.5); TTATAATGAACTTAA at -37 (score 4.6)
  fhuA (SAG1392): Ferrichrome ABC transporter, ATP-binding protein
  fhuD (SAG1393): Ferrichrome ABC transporter, substrate-binding protein
  fhuB (SAG1394): Ferrichrome ABC transporter, permease protein 1
  fhuG (SAG1395): Ferrichrome ABC transporter, permease protein 2
Operon fatD-fatC-fatA-fatB
  Site: TTATAATGATTTTAA at -149 (score 5.7)
  fatD (SAG1010): Ferrichrome ABC transporter, permease protein 2
  fatC (SAG1009): Ferrichrome ABC transporter, permease protein 1
  fatA (SAG1008): Ferrichrome ABC transporter, ATP-binding protein
  fatB (SAG1007): Ferrichrome ABC transporter, substrate-binding protein
